A KEGG ortholog group

Diseases:
Galloway-Mowat syndrome (H01722)

Functional classification:
KEGG Orthology (KO) > Brite Hierarchies > Protein families: signaling and cellular processes > Domain-containing proteins not elsewhere classified
Domain-containing proteins not elsewhere classified > Other domain-containing proteins > WD40 repeat (WDR) domain-containing proteins

The ortholog described above: WD repeat-containing protein 73
KEGG ortholog K24754
Symbol: WDR73

Genes in model organisms:
Homo sapiens (human): WDR73
Mus musculus (house mouse): Wdr73
Rattus norvegicus (rat): Wdr73
Danio rerio (zebrafish): wdr73

References:
Colin E et al. Loss-of-function mutations in WDR73 are responsible for microcephaly and steroid-resistant nephrotic syndrome: Galloway-Mowat syndrome. Am J Hum Genet 95:637-48 (2014) doi:10.1016/j.ajhg.2014.10.011
